Interaction between activated ECs and pericytes/vascular smooth-muscle cells (vSMCs) and their targeted inhibitors in red
Defining the Role of Oral Pathway Inhibitors as Targeted Therapeutics in Arteriovenous Malformation Care. Ann Mansur, et al. Biomedicines. 2024 Jun;12(6). PMC11201820, F2

Schematic of interaction between activated ECs and pericytes/vascular smooth-muscle cells (vSMCs) and their targeted inhibitors in red. PDGFB secreted from the EC binds to its receptor on the mural cell, causing activation of both P13K/AKT/mTOR and RAS/RAF/ERK pathways. Activated ECs have greater ANGPT2 expression, which in the presence of ANGPT1 will inhibit TIE2 receptors, causing enhanced vascular permeability. Altogether, there is decreased pericyte recruitment, enhanced MMP activation, and reduced vascular stability in this interaction

Possible Homo sapiens genes, matched automatically to the figure's text: ENG, MTOR, VEGFA, EGF, EGFR, PTEN, PDGFB
